Caption: General depiction of brain metabolism. Diagram of glucose metabolism. Glucose can be processed through 3 main metabolic pathways. The first metabolic pathway is glycolysis (i), which gives rise to 2 molecules of pyruvate as well as one molecule of ATP and NADH each. Then, this pyruvate enters the mitochondria, where it is metabolized through the tricarboxylic acid cycle and oxidative phosphorylation, producing ATP and CO2 using oxygen as electron acceptor (iv). Lactate dehydrogenase, during hypoxia or depending on the cellular metabolic profile, reduces pyruvate to lactate, which can be liberated to extracellular by monocarboxylate transporter. Compared to glycolysis (2 ATPs), the complete oxidation of glucose produces larger amounts of energy in the form of ATP in the mitochondria (30–36 ATPs). Alternatively, the pentose phosphate pathway (PPP) can process the glucose-6P (ii), leading to the production of reducing equivalents in the form of NADPH, which is important for defense against oxidative stress. Then, the glutathione reductase uses NADPH as an electron donor to recycle back the oxidized glutathione (GSSG) formed to glutathione. In astrocytes, glucose-6P can also be used to store glucosyl units as glycogen (iii). Reprinted from Magistretti and Allaman [] (A cellular perspective on brain energy metabolism and functional imaging. Neuron 86:883-901. Copyright (2015), with permission from Elsevier)
Paper: Imaging Guidance for Therapeutic Delivery: The Dawn of Neuroenergetics. Vilakshan Alambyan, et al. Neurotherapeutics. 2020 Apr;17(2):522-538. PMC7283376, F4
Pathway figure: General depiction of brain metabolism
